Automatic matches of the figure's words to Homo sapiens gene names (unchecked): GNAI3, GPR161, FERMT2, GLB1, NR2C2, HADH, HADHA, PER1, PDGFA, PDGFB, PDGFC, PDGFD, YBX1, CD79A, PSMB5, MB, EPHB2, MAPK1, MAPK3, KDM3A, PCOLCE, MARK1, ALPP, ATHS, SLPI, CCL27, ATRNL1, PDLIM3, NAT10, ASRGL1, AIP, AURKAIP1, COL6A1, COL6A2, COL6A3, COL6A5, COL6A6, COL7A1, COL8A1, COL8A2, COL9A1, COL9A2, COL9A3, COL10A1, COL11A1, COL11A2, COL12A1, COL13A1, COL14A1, COL15A1, COL16A1, COL17A1, COL18A1, COL19A1, COL20A1, COL21A1, COL22A1, COL23A1, COL24A1, COL25A1, COL26A1, COL27A1, COL28A1, COL1A1, COL1A2, COL4A1, COL4A2, COL4A3, COL4A4, COL4A5, COL4A6, COL5A1, COL5A2, COL5A3, S100A4, PLOD2

Caption: (A) Ingenuity Pathway Analysis (IPA) of the 86 proteins in the dataset that were found to be significantly differentially expressed between the bulk/undifferentiated HC and OP samples. Some of the identified proteins (highlighted in pink) were shown to have cellular involvements in signaling network pathway interactions. In the core of the network (in red), interactions of MAPK, ERK 1/2, PI3K, and integrin connected to osteopathogenesis were identified. Proteins in grey and white colors represent molecules from the IPA database that make up the network. (B) Ingenuity Pathway Analysis (IPA) of 196 proteins with marked expression changes between undifferentiated, osteogenic, and chondrogenic differentiated MSSCs in both OP and HC cells. Some of these proteins (highlighted in pink, as described above) were implicated in different signaling networks involving bone and connective tissue disorders. The network analysis was generated through the use of IPA (QIAGEN Inc., https://www.qiagenbioinformatics.com.
Paper: Proteomic Profiling of the First Human Dental Pulp Mesenchymal Stem/Stromal Cells from Carbonic Anhydrase II Deficiency Osteopetrosis Patients. Zikra Alkhayal, et al. Int J Mol Sci. 2021 Jan;22(1):380. PMC7795265, F6a
Pathway figure: Proteomic Profiling of the First Human Dental Pulp Mesenchymal Stem/Stromal Cells from Carbonic Anhydrase II Deficiency Osteopetrosis Patients
